A lipid-related gene of Mus musculus (LIPID MAPS Proteome Database).

Function: Carrier of the growing fatty acid chain in fatty acid biosynthesis.
Similarity: Contains 1 acyl carrier domain.
GO process: fatty acid biosynthetic process (IEA); protein lipoylation (IEA)
GO component: mitochondrion (IDA)
Domains: Acyl carrier protein (ACP); Acyl carrier protein-like; Phosphopantetheine attachment site

The entry described above is Ndufab1, NADH dehydrogenase (ubiquinone) 1, alpha/beta subcomplex, 1 (Mus musculus).